Ligand: PLEKHO2
Organism: Homo sapiens
Protein name: Pleckstrin homology domain-containing family O member 2

Receptors in cell-cell communication lists:
PDGFRB (Platelet-derived growth factor receptor beta): listed by NicheNet v1, NicheNet v2